A KEGG ortholog group

Pathways:
- Photosynthesis - antenna proteins (map00196)
- Metabolic pathways (map01100)

Functional classification:
- KEGG Orthology (KO) > Brite Hierarchies > Protein families: metabolism > Photosynthesis proteins
- Photosynthesis proteins > Antenna proteins > Phycobilisome - Cyanobacteria, Red alga [OT] > Phycoerythrin (PE)

This ortholog is phycoerythrin-associated linker protein.
KEGG ortholog K05378
Symbol: cpeC, mpeC
